Candidate Homo sapiens genes, from OCR of the figure and alias matching: C6, C5, C3, C2

Caption: Simplified schematic drawing of metabolic pathways in Chlamydomonas reinhardtii (adapted from Ref. ). Electron flow in the stroma is represented in red, and ATP is shown in blue. Acetate assimilation is shown in green, and gluconeogenesis is shown in purple. Numbers in parentheses refer to glycolytic enzymes: (1), amylase, phosphorylase; (2), hexokinase; (3), phosphoglucose isomerase; (4), PFK; (5), aldolase, triosephosphate isomerase; (6), GAPDH; (7), phosphoglycerate kinase (PGK). Enzymes of the oxidative pentose-phosphate pathway were as follows: (8), G6P dehydrogenase; (9), 6-phosphogluconate dehydrogenase. Letters refer to acetate assimilation, glyoxylate cycle and the first steps of gluconeogenesis: (A), acetyl-CoA synthase or acetate kinase and phosphate acetyl transferase; (B), isocitrate lyase; (C), succinate dehydrogenase (SDH), (D), fumarase; (E), malate dehydrogenase (MDH); (F), PEP carboxykinase; (G), enolase and phosphoglycerate-mutase. G3P, glyceraldehyde 3-phosphate; 6-PG, 6-phosphogluconate; Fd, ferredoxin; FNR, ferredoxin NADP reductase; NDH, NADPH dehydrogenase; MV, methylviologen.
Paper: Interaction between Starch Breakdown, Acetate Assimilation, and Photosynthetic Cyclic Electron Flow in Chlamydomonas reinhardtii. Xenie Johnson, et al. J Biol Chem. 2012 Jul 27;287(31):26445-26452. PMC3406727, F1
Pathway figure: Simplified schematic drawing of metabolic pathways in Chlamydomonas reinhardtii (adapted from Ref
